MNXR174589: Mg2+-ATPase

Reaction: 1-octadecanoyl-2-(9Z,12Z)-octadecadienoyl-sn-glycero-3-phospho-1D-myo-inositol (MNXM1369082) [side 1] + H(+) (MNXM1) [side 2] + ADP (MNXM40333) [side 2] + phosphate (MNXM9) [side 2] = 1-octadecanoyl-2-(9Z,12Z)-octadecadienoyl-sn-glycero-3-phospho-1D-myo-inositol (MNXM1369082) [side 2] + ATP (MNXM3) [side 2] + H2O (WATER) [side 2]
Mass and charge balanced. Transport between compartments.
Compounds:
- 1-octadecanoyl-2-(9Z,12Z)-octadecadienoyl-sn-glycero-3-phospho-1D-myo-inositol (MNXM1369082; chebi:77158), C45H82O13P, charge -1, SMILES CCCCC/C=C\C/C=C\CCCCCCCC(=O)O[C@H](COC(=O)CCCCCCCCCCCCCCCCC)COP(=O)([O-])O[C@@H]1[C@H](O)[C@H](O)[C@@H](O)[C@H](O)[C@H]1O
- H(+) (MNXM1; mnx:PROTON), H, charge 1, SMILES [H+]
- ADP (MNXM40333; chebi:456216), C10H12N5O10P2, charge -3, SMILES NC1=NC=NC2=C1N=CN2[C@@H]1O[C@H](COP(=O)([O-])OP(=O)([O-])[O-])[C@@H](O)[C@H]1O
- phosphate (MNXM9; chebi:43474), HO4P, charge -2, SMILES [H]OP(=O)([O-])[O-]
- ATP (MNXM3; chebi:30616), C10H12N5O13P3, charge -4, SMILES NC1=NC=NC2=C1N=CN2[C@@H]1O[C@H](COP(=O)([O-])OP(=O)([O-])OP(=O)([O-])[O-])[C@@H](O)[C@H]1O
- H2O (WATER; mnx:WATER), H2O, charge 0, SMILES [H]O[H]
EC numbers: 3.6.3.1 (Transferred entry: 7.6.2.1)

The same reaction in each source database:
- ModelSEED rxn18262 (Mg2+-ATPase; 3.6.3.1-RXN.ce.metaexp.CPD-8325_CPD-8325; ATP phosphohydrolase (phospholipid-flipping); aminophospholipid-transporting ATPase; flippase; phospholipid-translocating ATPase): H2O [inside] + ATP [inside] + 1-18:0-2-18:2-phosphatidylinositol [inside] = ADP [inside] + Phosphate [inside] + H+ [inside] + 1-18:0-2-18:2-phosphatidylinositol [outside]
